Organism: Homo sapiens

Regulation collected from pathway and interaction resources:
AR (Androgen receptor) regulates transcription of [this gene product] [HTRIdb; PMID 20610535]
FOXP3 (Forkhead box protein P3) regulates transcription of [this gene product] [HTRIdb; PMID 20554955]

Intercellular roles and location: intracellular

Target: SH2D7
Identifier: A6NKC9
Protein name: SH2 domain-containing protein 7